1-O-(13-methyltetradecyl)-2-(13-methyltetradecanoyl)-sn-glycero-3-phosphoethanolamine + 2 Fe(II)-[cytochrome b5] + O2 + 2 H(+) = 1-O-(1Z-13-methyltetradecenyl)-2-(13-methyltetradecanoyl)-sn-glycero-3-phosphoethanolamine + 2 Fe(III)-[cytochrome b5] + 2 H2O
Rhea reaction RHEA:61972

Left side:
- 1-O-(13-methyltetradecyl)-2-(13-methyltetradecanoyl)-sn-glycero-3-phosphoethanolamine [1-O-(13-methyltetradecyl)-2-(13-methyltetradecanoyl)-sn-glycero-3-phosphoethanolamine zwitterion]: CHEBI:145179; formula C35H72NO7P, charge 0; SMILES CC(C)CCCCCCCCCCCCOC[C@H](COP(=O)([O-])OCC[NH3+])OC(=O)CCCCCCCCCCCC(C)C
- O2 [dioxygen]: CHEBI:15379; formula O2, charge 0; SMILES O=O
- 2 x Fe(II)-[cytochrome b5]: GENERIC:10438; reactive part Fe(2+) (CHEBI:29033)
- 2 x H(+) [hydron]: CHEBI:15378; formula H, charge 1; SMILES [H+]
Right side:
- 1-O-(1Z-13-methyltetradecenyl)-2-(13-methyltetradecanoyl)-sn-glycero-3-phosphoethanolamine [1-O-(13-methyl-1Z-tetradecenyl)-2-(13-methyltetradecanoyl)-sn-glycero-3-phosphoethanolamine zwitterion]: CHEBI:145180; formula C35H70NO7P, charge 0; SMILES CC(C)CCCCCCCCCC/C=C\OC[C@H](COP(=O)([O-])OCC[NH3+])OC(=O)CCCCCCCCCCCC(C)C
- 2 x Fe(III)-[cytochrome b5]: GENERIC:10439; reactive part Fe(3+) (CHEBI:29034)
- 2 x H2O [water]: CHEBI:15377; formula H2O, charge 0; SMILES O
Reaction SMILES (left to right): CC(C)CCCCCCCCCCCCOC[C@H](COP(=O)([O-])OCC[NH3+])OC(=O)CCCCCCCCCCCC(C)C.[Fe+2].[Fe+2].O=O.[H+].[H+]>>CC(C)CCCCCCCCCC/C=C\OC[C@H](COP(=O)([O-])OCC[NH3+])OC(=O)CCCCCCCCCCCC(C)C.[Fe+3].[Fe+3].[H]O[H].[H]O[H]
Status: approved, chemically balanced.
Gene Ontology function: GO:0050207 plasmanylethanolamine desaturase activity
Specific form of: a 1-(1,2-saturated alkyl)-2-acyl-sn-glycero-3-phosphoethanolamine + 2 Fe(II)-[cytochrome b5] + O2 + 2 H(+) = a 1-O-(1Z-alkenyl)-2-acyl-sn-glycero-3-phosphoethanolamine + 2 Fe(III)-[cytochrome b5] + 2 H2O (RHEA:22956)

Enzymes curated in Swiss-Prot (1 proteins, 1 organisms):
- Myxococcus xanthus: carF, Plasmanylethanolamine desaturase (Q9AE87; physiological direction left-to-right; experimental; PMID:31604315)

Literature: PMID:31604315
